Caption: Interaction between GPCR and BACE1 in neuronal cell. Ligand-bind GPCR can activate G proteins and then stimulate downstream signal molecules such as PLC, IP3, AC, and cAMP. IP3 can bind to IP3 receptor in the endoplasmic reticulum (ER) leading the release of Ca2+. β-Arrestin can be recruited to GPCR mediating its desensitization, internalization and G protein independent signaling pathway. GPCR, BACE1, APP, and γ-secretase are synthesized in ER, and then be transported into plasma membrane, then be guided to endosome. After that these proteins can be sorted to lysosome, proteasome, ER, or back to plasma membrane. After sequential cut by BACE1 and γ-secretase, APP releases Aβ, which can form oligomers and fibers and finally senile plaque. In addition, soluble Aβ can promote the phosphorylation of tau, which in turn accelerates the aggregation of Aβ. These factors eventually cause the synapse dysfunction and AD.
Paper: G Protein-Coupled Receptors (GPCRs) in Alzheimer’s Disease: A Focus on BACE1 Related GPCRs. Juan Zhao, et al. Front Aging Neurosci. 2016;8:58. PMC4805599, Figure 3
Pathway figure: Interaction between GPCR and BACE1 in neuronal cell
